9-phenanthrol
Oryctolagus cuniculus, Comparative Toxicogenomics Database, MeSH C091375

Effects on cell and tissue processes:
- 9-phenanthrol affects action potential, in Heart Ventricles, Purkinje Fibers (PMID 26548780)
- 9-phenanthrol affects action potential, in Sinoatrial Node (PMID 23954346)
- 9-phenanthrol affects membrane depolarization, in Sinoatrial Node (PMID 23954346)
- 9-phenanthrol affects Purkinje myocyte action potential, in Purkinje Cells (PMID 30153324)
- 9-phenanthrol inhibits the reaction [toxin II (Anemonia sulcata) affects Purkinje myocyte action potential], in Purkinje Cells (PMID 30153324)
- 9-phenanthrol affects regulation of cardiac muscle cell action potential, in Heart Ventricles, Muscle Cells (PMID 30153324)
- 9-phenanthrol inhibits the reaction [toxin II (Anemonia sulcata) affects regulation of cardiac muscle cell action potential], in Heart Ventricles, Muscle Cells (PMID 30153324)
